Left side:
- dodecan-1-ol: CHEBI:28878; formula C12H26O, charge 0; SMILES CCCCCCCCCCCCO
- NADP(+) [NADP(3−)]: CHEBI:58349; formula C21H25N7O17P3, charge -3; SMILES NC(=O)c1ccc[n+]([C@@H]2O[C@H](COP(=O)([O-])OP(=O)([O-])OC[C@H]3O[C@@H](n4cnc5c(N)ncnc54)[C@H](OP(=O)([O-])[O-])[C@@H]3O)[C@@H](O)[C@H]2O)c1
Right side:
- dodecanal: CHEBI:27836; formula C12H24O, charge 0; SMILES CCCCCCCCCCCC=O
- NADPH [NADPH(4−)]: CHEBI:57783; formula C21H26N7O17P3, charge -4; SMILES NC(=O)C1=CN([C@@H]2O[C@H](COP(=O)([O-])OP(=O)([O-])OC[C@H]3O[C@@H](n4cnc5c(N)ncnc54)[C@H](OP(=O)([O-])[O-])[C@@H]3O)[C@@H](O)[C@H]2O)C=CC1
- H(+) [hydron]: CHEBI:15378; formula H, charge 1; SMILES [H+]
Reaction SMILES (left to right): CCCCCCCCCCCCO.NC(=O)C1=CC=C[N+]([C@@H]2O[C@H](COP(=O)([O-])OP(=O)([O-])OC[C@H]3O[C@@H](N4C=NC5=C4N=CN=C5N)[C@H](OP(=O)([O-])[O-])[C@@H]3O)[C@@H](O)[C@H]2O)=C1>>[H]C(=O)CCCCCCCCCCC.NC(=O)C1=CN([C@@H]2O[C@H](COP(=O)([O-])OP(=O)([O-])OC[C@H]3O[C@@H](N4C=NC5=C4N=CN=C5N)[C@H](OP(=O)([O-])[O-])[C@@H]3O)[C@@H](O)[C@H]2O)C=CC1.[H+]
Status: approved, chemically balanced.

Enzymes curated in Swiss-Prot (1 proteins, 1 organisms):
- Homo sapiens (Human): AKR1B10, Aldo-keto reductase family 1 member B10 (O60218; physiological direction right-to-left; experimental; PMID:36966166)

Literature: PMID:27134112

These participants make up RHEA:59448: dodecan-1-ol + NADP(+) = dodecanal + NADPH + H(+)
Gene Ontology function: GO:0008106 alcohol dehydrogenase (NADP+) activity
Specific form of: a medium-chain primary fatty alcohol + NADP(+) = a medium-chain fatty aldehyde + NADPH + H(+) (RHEA:58364)
